Class: nuclear hormone receptor

Ligands:
- Endogenous: 25-hydroxycholesterol (agonist; human; PMID 20203100)
- AZD0284 (agonist, inverse agonist; pIC50 7.4; human; PMID 34464130)
- GNE-3500 (agonist, inverse agonist, selective; pEC50 7.9; human; PMID 26061388)
- GSK2981278 (agonist, inverse agonist, selective; pIC50 8.5; human; PMID 26870941)
- MRL-871 (agonist, inverse agonist; pEC50 7.8; human; PMID 26048793)
- RORC2 inverse agonist 66 [PMID: 30130103] (agonist, inverse agonist; pIC50 7.8; human)
- RORC2 inverse agonist 66 [PMID: 30130103] (agonist, inverse agonist; pIC50 8.4; human; PMID 30130103)
- SR1001 (agonist, inverse agonist, selective; pKi 6.9; human; PMID 21499262)
- SR1555 (agonist, inverse agonist, selective; pIC50 6.0; human; PMID 22769242)
- SR2211 (agonist, inverse agonist, selective; pKi 7.0; human; PMID 22292739)
- T0901317 (agonist, inverse agonist; pKi 7.3; human; PMID 19887649)
- TAK-828F (agonist, inverse agonist, selective; pIC50 8.7; human; PMID 29510038)
- XY101 (agonist, inverse agonist, selective; pIC50 7.5; human; PMID 30964293)
- XY101 (agonist, inverse agonist, selective; pKd 6.4; human; PMID 30964293)
- XY101 (agonist, inverse agonist, selective; pKd 6.1; human; PMID 30964293)
- cintirorgon (agonist; pEC50 6.3; human)
- compound 14 [Schnute et al., 2023] (agonist, inverse agonist; pIC50 8.0; human)
- compound 32 [PMID: 31638797] (agonist, inverse agonist; pEC50 7.6; human; PMID 31638797)
- compound 32 [PMID: 31638797] (agonist, inverse agonist; pIC50 10.4; human)
- compound 25 [Zhang et al., 2020] (allosteric modulator, negative; pIC50 9.0; human; PMID 32071676)
- ALRT 1550 (antagonist; human; PMID 12958591)

Target: RAR-related orphan receptor-γ
Family: 1F. Retinoic acid-related orphans
Genes: human RORC; mouse Rorc; rat Rorc